A glycan

[Properties]
Mass: 906.8 (Cer)
Composition: (Gal)1 (Glc)1 (Neu5Ac)2 (Cer)1

[Reactions]
CMP-N-acetylneuraminate + GM3 <=> CMP + this glycan (R05940, EC 2.4.3.8)
UDP-N-acetyl-D-galactosamine + this glycan <=> UDP + GD2 (R05946, EC 2.4.1.92)
CMP-N-acetylneuraminate + this glycan <=> CMP + GT3 (R05947, EC 2.4.3.8)

[Pathways]
Glycosphingolipid biosynthesis - ganglio series (map00604)
Metabolic pathways (map01100)

[Modules]
Glycosphingolipid biosynthesis, ganglio series, LacCer => GT3 (M00069)

[Classification]
CD molecules > Carbohydrates
Lipids > SP  Sphingolipids > SP06 Acidic glycosphingolipids > SP0601 Gangliosides
Cancer-associated carbohydrates [br08441.html] > Glycosphingolipid

The glycan described above: GD3
KEGG glycan G00113
Also called: CD60a; (Gal)1 (Glc)1 (Neu5Ac)2 (Cer)1

[Comment]
Same as: C06133

[Cross-references]
CCSD
174 496 528 3603 5204 5640 6818 6844 7806 8103 8276 9324 9954 10253 11258 11623 11718 12423 14385 14448 14491 14566 14868 15551 16050 16236 16687 17090 17097 17104 17979 18644 18754 18755 18892 18909 18953 19030 19031 19033 19034 19084 19178 19324 19326 19366 19923 20310 20349 20358 20722 20988 21043 21048 21050 21328 21342 21470 21562 21719 21804 22053 22205 22664 22722 23845 23856 23900 23913 24983 25035 25286 25336 25353 25374 25407 25413 25588 25660 25790 25812 25908 25925 25939 25948 25959 25965 25986 26005 26276 26670 26925 27248 27260 27454 27466 27673 27732 27834 27856 28120 28323 28514 28549 28553 28561 28943 29282 29475 29567 29912 29963 29992 30643 30924 31632 31866 31969 32041 32086 32091 32438 32559 32586 32687 32704 32843 32908 33217 33243 33342 33683 33796 34103 34660 34670 34681 34691 34698 34755 34814 34821 34826 34861 34885 34890 34892 34895 34909 34924 35159 35257 35305 35321 35332 35339 35368 35381 35388 35394 35412 35460 35477 35483 35488 35495 35506 35513 35522 35533 35544 35550 35559 35568 35576 35581 35605 35626 35644 35645 35658 35794 35801 35937 36106 36125 36180 36637 36649 36654 36830 36867 36876 36936 36956 36994 37003 37023 37222 37277 37342 37479 37484 37526 37606 37643 38079 38083 38103 38117 38137 38299 38370 38384 38632 39202 39205 39390 39429 39659 39786 40328 40561 40735 41106 41192 41886 42036 42047 42143 42203 42400 42698 42737 42988 43391 43398 43461 43495 43609 43620 43709 43815 43834 43837 44047 44074 44084 44192 44427 44496 44626 44812 44823 44850 44885 44901 44927 44941 44987 45136 45144 45158 45164 45358 45664 45723 46031 46040 46266 46346 46411 46513 46529 46538 46541 46542 46552 46866 46988 47032 47036 47037 47375 47388 47524 47570 47696 47870 48000 48212 48414 48418 48423 48429 48484 48538 48900 48904 48920 49453 49476 49480 49485 49489 49502 49536 50111 50175 50179 50213 50697 50796
GlyTouCan: G98544DH
LIPIDMAPS: LMSP0601AK00
JCGGDB: JCGG-STR003473
GlycoEpitope: EP0062 EP0308 EP0316
